urate(out) + n chloride(in) = urate(in) + n chloride(out)
Rhea reaction RHEA:72319

Left side:
- urate [7,9-dihydro-1H-purine-2,6,8(3H)-trione] (outside): CHEBI:17775; formula C5H4N4O3, charge 0; SMILES O=c1[nH]c(=O)c2[nH]c(=O)[nH]c2[nH]1
- n x chloride (inside): CHEBI:17996; formula Cl, charge -1; SMILES [Cl-]
Right side:
- urate [7,9-dihydro-1H-purine-2,6,8(3H)-trione] (inside): CHEBI:17775; formula C5H4N4O3, charge 0; SMILES O=c1[nH]c(=O)c2[nH]c(=O)[nH]c2[nH]1
- n x chloride (outside): CHEBI:17996; formula Cl, charge -1; SMILES [Cl-]
Reaction SMILES (left to right): O=C1NC(=O)C2=C(N1)NC(=O)N2.[Cl-].[Cl-].[Cl-].[Cl-].[Cl-]>>O=C1NC(=O)C2=C(N1)NC(=O)N2.[Cl-].[Cl-].[Cl-].[Cl-].[Cl-]
Status: approved, transport across a membrane, chemically balanced.

Enzymes curated in Swiss-Prot (8 proteins, 4 organisms):
- Homo sapiens (Human): SLC17A2, Sodium-dependent phosphate transport protein 3 (O00624; by similarity); SLC22A12, Solute carrier family 22 member 12 (Q96S37; experimental; PMID:12024214); SLC17A4, Probable small intestine urate exporter (Q9Y2C5; experimental; PMID:22460716)
- Mus musculus (Mouse): Slc17a4, Probable small intestine urate exporter (Q5NCM1; experimental; PMID:22460716); Slc17a2, Sodium-dependent phosphate transport protein 3 (Q5SZA1; experimental; PMID:25972451); Slc22a12, Solute carrier family 22 member 12 (Q8CFZ5; curator inference; PMID:14747372)
- Bos taurus (Bovine): SLC17A2, Sodium-dependent phosphate transport protein 3 (Q32LF0; by similarity)
- Rattus norvegicus (Rat): Slc22a12, Solute carrier family 22 member 12 (Q3ZAV1; by similarity)

Literature: PMID:4061653, PMID:12024214, PMID:8203564
